GSK3A (Homo sapiens): relations recorded in INOH
The pairs below are inferred automatically from reactions and complexes. Any citations are for those, not for the pair itself. Where INOH names a whole class, such as kinases, every member is listed, tested or not.

GSK3A changes the state of AKT1 [PMID 13678960, 15996891, 16303314, 22322096, 23142783]; AKT2 [PMID 13678960, 15996891, 16303314]; AKT3 [PMID 13678960, 15996891, 16303314].
GSK3A controls phosphorylation of AKT1 [PMID 15996891, 16303314, 22322096, 23142783]; AKT2 [PMID 15996891, 16303314]; AKT3 [PMID 15996891, 16303314].